Pathway: succinyl-CoA degradation
Organism: Dictyostelium discoideum (Social amoeba)

Class: Ketone metabolism

Sub-pathway: acetoacetyl-CoA from succinyl-CoA
Step 1 of 1: Probable succinyl-CoA:3-ketoacid coenzyme A transferase, mitochondrial, gene oxct1, UniProt Q54JD9, EC 2.8.3.5
  a 3-oxo acid + succinyl-CoA = a 3-oxoacyl-CoA + succinate [RHEA:24564]
  Location: Mitochondrion
  Function: Key enzyme for ketone body catabolism. Transfers the CoA moiety from succinate to acetoacetate. Formation of the enzyme-CoA intermediate proceeds via an unstable anhydride species formed between the carboxylate groups of the enzyme and substrate.
